Prospects and Challenges of Electrospun Cell and Drug Delivery Vehicles to Correct Urethral Stricture
Prospects and Challenges of Electrospun Cell and Drug Delivery Vehicles to Correct Urethral Stricture. Saeed Farzamfar, et al. Int J Mol Sci. 2022 Sep;23(18):10519. PMC9502833, F2

Schematic illustration representing the role of Wnt/β-catenin signaling pathway in fibrosis. (A) shows the binding of Wnt to the frizzled receptor that forms a complex with LRP. (B) shows the ubiquitination of the degeneration complex composed of DVL, Axin, APC, GSK3, and CK1. (C) shows the internalization of the receptor complex into the endosomal vesicles that causes the sequestration of the degeneration complex and suppression of GSK3. (D) GSK3 is then transferred to MVB and protects cytoplasmic β-catenin against proteasome degradation. In section (E), β-catenin is then carried to the nucleus and interacts with various transcription proteins such as LEF/TCF, p300, and CBP. (F) shows the termination of the signaling pathway. PKC-6 phosphorylates the β-catenin, making it a target for ubiquitination with (TRIM)33. Then, the ubiquitinated β-catenin is degraded in the proteasome complex. (G) Wnt/β-catenin signaling pathway may also end with 14-3-3ζ and Chibby (Cby). Abbreviations: Lipoprotein-related-receptor protein (LRP), dishevelled (DVL), adenomatous polyposis coli (APC), glycogen synthase kinase 3 (GSK3), and casein kinase 1(CK1), T cell factor/lymphoid enhancer factor family (LEF/TCF), protein kinase C (PKC)δ, tripartite motif (TRIM)33, CREB-binding protein (CBP). Adopted from reference [].

Possible Homo sapiens genes, matched automatically to the figure's text: LRP6, LRP5, APC, CTNNB1, TF, TRIM33
